EC 3.6.1.21, ADP-sugar diphosphatase (SABIO-RK enzyme)
Other names: ADP-sugar sugarphosphohydrolase; ADP-sugar pyrophosphatase; adenosine diphosphosugar pyrophosphatase
Class: Hydrolases > Acting on acid anhydrides > In phosphorous-containing anhydrides

Reactions measured:
- H2O + ADPribose <-> AMP + D-Ribose 1-phosphate
- H2O + GDPmannose <-> GMP + D-Mannose 1-phosphate
- H2O + ADP alpha-D-glucoside <-> AMP + D-Glucose 1-phosphate
- H2O + GDPglucose <-> GMP + D-Glucose 1-phosphate
- H2O + ADP-D-mannose <-> AMP + D-Mannose 1-phosphate
- H2O + ADPsugar <-> AMP + Sucrose 6-phosphate
- H2O + ADPribose <-> AMP + D-Ribose 5-phosphate